Relations of Homo sapiens MIR6769A in Comparative Toxicogenomics Database, through Pathway Commons

MIR6769A is affected by 17beta-estradiol [PMID 30328349]; progesterone [PMID 30328349].